Reaction: NADH + H(+) + propene + O2 = (S)-1,2-epoxypropane + NAD(+) + H2O
Mass and charge balanced.
Compounds:
- NADH (MNXM10; chebi:57945), C21H27N7O14P2, charge -2, SMILES NC(=O)C1=CN([C@@H]2O[C@H](COP(=O)([O-])OP(=O)([O-])OC[C@H]3O[C@@H](N4C=NC5=C4N=CN=C5N)[C@H](O)[C@@H]3O)[C@@H](O)[C@H]2O)C=CC1
- H(+) (MNXM1; mnx:PROTON), H, charge 1, SMILES [H+]
- propene (MNXM2421; chebi:16052), C3H6, charge 0, SMILES C=CC
- O2 (MNXM735438; chebi:15379), O2, charge 0, SMILES O=O
- (S)-1,2-epoxypropane (MNXM3131; chebi:28982), C3H6O, charge 0, SMILES C[C@H]1CO1
- NAD(+) (MNXM8; chebi:57540), C21H26N7O14P2, charge -1, SMILES NC(=O)C1=CC=C[N+]([C@@H]2O[C@H](COP(=O)([O-])OP(=O)([O-])OC[C@H]3O[C@@H](N4C=NC5=C4N=CN=C5N)[C@H](O)[C@@H]3O)[C@@H](O)[C@H]2O)=C1
- H2O (WATER; mnx:WATER), H2O, charge 0, SMILES [H]O[H]

The same reaction in each source database:
- KEGG: Propylene + NADH + H+ + Oxygen <=> (S)-1,2-Epoxypropane + NAD+ + H2O
- MetaCyc: propene + dioxygen + NADH + H+ => (S)-1,2-epoxypropane + H2O + NAD+
- ModelSEED: NADH + O2 + H+ + Propene = H2O + NAD + (S)-1,2-Epoxypropane

Names: alkene,NADH:oxygen oxidoreductase; Alkene epoxygenase; Alkene monooxygenase; R05730; alkene monooxygenase
EC numbers: 1.14.13.69 (alkene monooxygenase)
Source identifiers: KEGG R05730, MetaCyc RXN-8806, ModelSEED rxn03995
MetaNetX MNXR109787
